Reaction: trimethylated-mycocerosoyl-[mycocerosate synthase] (MNXM1090490) + 3 CO2 (MNXM13) + 6 NADP(+) (MNXM5) + 3 CoA (MNXM727276) + 3 H2O (WATER) = a long-chain fatty acyl-[mycocerosate synthase] (MNXM1090620) + 6 NADPH (MNXM738702) + 3 (R)-methylmalonyl-CoA (MNXM738783)
Not balanced or not checked.
Compounds:
- trimethylated-mycocerosoyl-[mycocerosate synthase] (MNXM1090490; rheaG:12643)
- CO2 (MNXM13; chebi:16526), CO2, charge 0, SMILES O=C=O
- NADP(+) (MNXM5; chebi:58349), C21H25N7O17P3, charge -3, SMILES NC(=O)C1=CC=C[N+]([C@@H]2O[C@H](COP(=O)([O-])OP(=O)([O-])OC[C@H]3O[C@@H](N4C=NC5=C4N=CN=C5N)[C@H](OP(=O)([O-])[O-])[C@@H]3O)[C@@H](O)[C@H]2O)=C1
- CoA (MNXM727276; chebi:57287), C21H32N7O16P3S, charge -4, SMILES CC(C)(COP(=O)([O-])OP(=O)([O-])OC[C@H]1O[C@@H](N2C=NC3=C2N=CN=C3N)[C@H](O)[C@@H]1OP(=O)([O-])[O-])[C@@H](O)C(=O)NCCC(=O)NCCS
- H2O (WATER; mnx:WATER), H2O, charge 0, SMILES [H]O[H]
- a long-chain fatty acyl-[mycocerosate synthase] (MNXM1090620; rheaG:13239)
- NADPH (MNXM738702; chebi:57783), C21H26N7O17P3, charge -4, SMILES NC(=O)C1=CN([C@@H]2O[C@H](COP(=O)([O-])OP(=O)([O-])OC[C@H]3O[C@@H](N4C=NC5=C4N=CN=C5N)[C@H](OP(=O)([O-])[O-])[C@@H]3O)[C@@H](O)[C@H]2O)C=CC1
- (R)-methylmalonyl-CoA (MNXM738783; chebi:57326), C25H35N7O19P3S, charge -5, SMILES C[C@H](C(=O)[O-])C(=O)SCCNC(=O)CCNC(=O)[C@H](O)C(C)(C)COP(=O)([O-])OP(=O)([O-])OC[C@H]1O[C@@H](N2C=NC3=C2N=CN=C3N)[C@H](O)[C@@H]1OP(=O)([O-])[O-]

The same reaction in each source database:
- Rhea: a long-chain fatty acyl-[mycocerosate synthase] + 3 (R)-methylmalonyl-CoA + 6 NADPH + 9 H(+) = trimethylated-mycocerosoyl-[mycocerosate synthase] + 3 CO2 + 6 NADP(+) + 3 CoA + 3 H2O

Names: mycocerosate synthase
EC numbers: 2.3.1.111 (mycocerosate synthase)
Source identifiers: Rhea 50352
MetaNetX MNXR169490
